GPI mannosyltransferase 1 (GPI14, YJR013W, UniProt P47088); also called GPI mannosyltransferase I, GPI-MT-I, Glycosylphosphatidylinositol-anchor biosynthesis protein 14

Organism: Saccharomyces cerevisiae S288C
EC: 2.4.1.-
Location: Endoplasmic reticulum membrane; Multi-pass membrane protein
General function: Involved in transferase activity, transferring hexosyl groups
Specific function: Mannosyltransferase involved in glycosylphosphatidylinositol-anchor biosynthesis. Transfers the first alpha-1,4-mannose to GlcN-acyl-PI during GPI precursor assembly. Required for cell wall integrity

Metabolites:
dolichyl D-mannosyl phosphate; dolichyl phosphate

Gene Ontology:
Component: cell part; membrane; membrane part; intrinsic to membrane; integral to membrane; organelle membrane; endoplasmic reticulum membrane
Function: catalytic activity; transferase activity; transferase activity, transferring glycosyl groups; transferase activity, transferring hexosyl groups
Process: protein amino acid lipidation; GPI anchor biosynthetic process; metabolic process; macromolecule metabolic process; macromolecule modification; protein modification process

References:
PMID 8641269, PMID 17322287, PMID 14562095, PMID 16134120, PMID 16847258